protein transport protein HofC
KEGG ortholog K02505
Symbol: hofC

## Functional classification
* KEGG Orthology (KO) > Brite Hierarchies > Protein families: signaling and cellular processes > Secretion system
* Secretion system > Type II secretion system > Type IVa pilus homolog protein

## Genes in model organisms
* Escherichia coli K-12 MG1655: hofC

## Cross-references
* COG: COG1459
